OptFlux repository model iRsp1095: Vitamin B6 metabolism
Organism: an organism that the file does not name
11 reactions.

- H2O + NAD + D-Erythrose4-phosphate <=> 4-Phospho-D-erythronate + 2 H + NADH in the cytosol. glyceraldehyde-3-phosphate dehydrogenase, no gene assigned.
- 4-Phospho-D-erythronate + NAD <=> 2-Oxo-3-hydroxy-4-phosphobutanoate + H + NADH in the cytosol. D-isomer specific 2-hydroxyacid dehydrogenase, NAD binding subunit, no gene assigned.
- O-Phospho-4-hydroxy-L-threonine + NAD => NADH + CO2 + 3-Amino-2-oxopropylphosphate in the cytosol. 4-hydroxythreonine-4-phosphate dehydrogenase, no gene assigned.
- 1-Deoxy-D-xylulose5-phosphate + 3-Amino-2-oxopropylphosphate => H + 2 H2O + Orthophosphate + Pyridoxinephosphate in the cytosol. pyridoxine 5-phosphate synthase, no gene assigned.
- Pyridoxine + ATP <=> H + Pyridoxinephosphate + ADP in the cytosol. pyridoxal kinase, no gene assigned.
- Pyridoxinephosphate + Oxygen => H2O2 + Pyridoxalphosphate in the cytosol. pyridoxamine 5-phosphate oxidase, no gene assigned.
- ATP + Pyridoxal <=> Pyridoxalphosphate + H + ADP in the cytosol. pyridoxal kinase, no gene assigned.
- Pyridoxamine + ATP <=> Pyridoxaminephosphate + H + ADP in the cytosol. pyridoxal kinase, no gene assigned.
- Pyridoxaminephosphate + H2O + Oxygen => NH3 + H2O2 + Pyridoxalphosphate in the cytosol. pyridoxamine 5-phosphate oxidase, no gene assigned.
- Pyridoxine + Oxygen => H2O2 + Pyridoxal in the cytosol. pyridoxamine 5-phosphate oxidase, no gene assigned.
- Pyridoxamine + H2O + Oxygen => NH3 + H2O2 + Pyridoxal in the cytosol. pyridoxamine 5-phosphate oxidase, no gene assigned.